Potassium oxalate monohydrate (cpd30668) in ModelSEED biochemistry

Formed in:
- Potassium oxalate monohydrate [inside] <=> Potassium oxalate monohydrate [outside] (rxn39223)